Reaction: [glycine cleavage system H]-N6-[(R)-dihydrolipoyl]-L-lysine:[lipoyl-carrier protein E2]-L-lysine dihydrolipoyltransferase
KEGG reaction R12432

Equation:
Dihydrolipoylprotein + Lipoyl-carrier protein E2 <=> Glycine cleavage system H + Enzyme N6-(dihydrolipoyl)lysine

Compounds:
* Dihydrolipoylprotein (C02972, C8H16NOS2R)
* Enzyme N6-(dihydrolipoyl)lysine (C15973, C8H16NOS2R)
* Glycine cleavage system H (C22157, NH2R)
* Lipoyl-carrier protein E2 (C22158, NH2R)

Pathways:
* Lipoic acid metabolism (map00785)
* Metabolic pathways (map01100)
* Biosynthesis of cofactors (map01240)

Modules:
* Lipoic acid biosynthesis, animals and bacteria, octanoyl-ACP => dihydrolipoyl-H => dihydrolipoyl-E2 (M00883)

Enzymes:
* lipoyl-[GcvH]:protein N-lipoyltransferase (EC 2.3.1.204)

Orthologs:
* lipoyltransferase 1 (LIPT1, K10105): human LIPT1
* lipoyl-[GcvH]:protein N-lipoyltransferase (lipL, K16869)
